Functional domains of the AR
Molecular and cellular mechanisms of castration resistant prostate cancer. Yiqiao Huang, et al. Oncol Lett. 2018 May;15(5):6063-6076. PMC5876469, F1

(A) Functional domains of the AR. (B) Biology of the androgen receptor signaling pathway. DBD, DNA binding domain; LBD, Ligand binding domain; H, hinge region, AF-1, transcriptional activating function 1; AF-2, transcriptional activating function 2; NLS, nuclear localization signal; NES, nuclear export signal; AR, androgen receptor; DHT, dihydrotestosterone; HSP, heat-shock protein; P, phosphorylation.

Possible Homo sapiens genes, matched automatically to the figure's text: NES, EFNA5, AR
